Schematic diagram illustrating the possible mechanisms of serum IgG-induced cytolysis of neurons
Serum IgG-induced microglial activation enhances neuronal cytolysis via the NO/sGC/PKG pathway in children with opsoclonus-myoclonus syndrome and neuroblastoma. Xu Ding, et al. J Neuroinflammation. 2020;17:190. PMC7298801, Fig. 11

Schematic diagram illustrating the possible mechanisms of serum IgG-induced cytolysis of neurons. As we previously demonstrated, serum IgG from children with OMS and NB directly enhances the cytolysis of cultured cerebral cortical and cerebellar neurons. On the other hand, serum IgG also increases the activation of cultured microglias, leading to the upregulation of NO, which subsequently activate sGC and PKG in neurons, thereby inducing neuronal cytolysis. Although at the same time IGF-1/PI3K signaling may be activated to alleviate neuronal lysis, the impact of the NO/sGC/PKG pathway may be more predominant

Possible Homo sapiens genes, matched automatically to the figure's text: PHGDH, IGF1, SGCB, PIK3CA, PIK3CG, PIK3R3, PIK3R4, PIK3CB, PIK3CD, PIK3R5, PIK3R6
